3-hydroxy-L-kynurenine hydrolase
KEGG reaction R02668

[Equation]
3-Hydroxy-L-kynurenine + H2O <=> 3-Hydroxyanthranilate + L-Alanine

[Compounds]
- H2O (C00001, H2O)
- L-Alanine (C00041, C3H7NO2)
- 3-Hydroxyanthranilate (C00632, C7H7NO3)
- 3-Hydroxy-L-kynurenine (C03227, C10H12N2O4)

[Substrate-product pairs]
- L-Alanine / 3-Hydroxy-L-kynurenine (RC00284)
- 3-Hydroxyanthranilate / 3-Hydroxy-L-kynurenine (RC00415)

[Pathways]
- Tryptophan metabolism (map00380)
- Metabolic pathways (map01100)
- Biosynthesis of cofactors (map01240)

[Modules]
- Tryptophan metabolism, tryptophan => kynurenine => 2-aminomuconate (M00038)
- NAD biosynthesis, tryptophan => quinolinate => NAD (M00912)

[Enzymes]
- kynureninase (EC 3.7.1.3)

[Orthologs]
- kynureninase (KYNU, kynU, K01556): human KYNU; budding yeast BNA5

[Cross-references]
- RHEA: 25146
